Organism: Prochlorococcus marinus (strain MIT 9211)

Sub-pathway: chorismate from D-erythrose 4-phosphate and phosphoenolpyruvate
Step 2 of 7: 3-dehydroquinate synthase, gene aroB (P9211_07971), UniProt A9BA66, EC 4.2.3.4
  7-phospho-2-dehydro-3-deoxy-D-arabino-heptonate = 3-dehydroquinate + phosphate [RHEA:21968]
  Cofactors: Co(2+), Zn(2+), NAD(+)
  Location: Cytoplasm
  Evidence for the pathway: by sequence model
Step 3 of 7: 3-dehydroquinate dehydratase, gene aroQ (P9211_03831), UniProt A9BE04, EC 4.2.1.10
  3-dehydroquinate = 3-dehydroshikimate + H2O [RHEA:21096]
  Evidence for the pathway: by sequence model
Step 5 of 7: Shikimate kinase, gene aroK (P9211_01231), UniProt A9BCW6, EC 2.7.1.71
  shikimate + ATP = 3-phosphoshikimate + ADP + H(+) [RHEA:13121]
  Cofactors: Mg(2+)
  Location: Cytoplasm
  Evidence for the pathway: by sequence model
Step 7 of 7: Chorismate synthase, gene aroC (P9211_02471), UniProt A9BDJ2, EC 4.2.3.5
  5-O-(1-carboxyvinyl)-3-phosphoshikimate = chorismate + phosphate [RHEA:21020]
  Cofactors: FMNH2
  Evidence for the pathway: by sequence model

Pathway: chorismate biosynthesis (metabolic intermediate biosynthesis) in Prochlorococcus marinus (strain MIT 9211).
